EC 1.1.1.41: isocitrate dehydrogenase (NAD+) (BRENDA) (part 1 of 6)
Synonyms: At2g17130, At4g35260, At4g35650, At5g03290, AtIDH I, AtIDH II, AtIDH V, AtIDH VI, beta-decarboxylating dehydrogenase, beta-ketoglutaric-isocitric carboxylase, CaIDH, CcIDH, hNAD-IDHalpha, homodimeric NAD+-linked isocitrate dehydrogenase, Icd-2, ICDH, ICDH1, IDH, IDH I, IDH II, IDH III, IDH IV, IDH V, IDH-50, IDH-I, IDH-II, IDH-V, IDH1, IDH2, IDH3, IDH3A, IDH3alpha, IDH5, IDHa, isocitrate dehydrogenase, isocitrate dehydrogenase 2, isocitrate dehydrogenase 3alpha subunit, isocitrate-homoisocitrate dehydrogenase, isocitric acid dehydrogenase, isocitric dehydrogenase, McIDH, mIDH, MiIDH, mitochondrial NAD-dependent isocitrate dehydrogenase, monomeric NAD-IDH, NAD dependent isocitrate dehydrogenase, NAD isocitrate dehydrogenase, NAD isocitric dehydrogenase, NAD(P)+-dependent isocitrate dehydrogenase, NAD+-dependent ICDH, NAD+-dependent IDH, NAD+-dependent isocitrate dehydrogenase, NAD+-dependent isocitrate dehydrogenase 1, NAD+-dependent isocitrate dehydrogenase 3, NAD+-dependent type 1 IDH, NAD+-IDH, NAD+-specific ICDH, NAD+-specific IDH, NAD+-specific isocitrate dehydrogenase, NAD-Dependent IDH, NAD-dependent isocitrate dehydrogenase, NAD-ICDH, NAD-IDH, NAD-isocitrate dehydrogenase, NAD-linked isocitrate dehydrogenase, NAD-specific isocitrate dehydrogenase, NADH-IDH, OlIDH, OtIDH, PF0202, PH1722, Rv0066c, threo-DS-isocitrate:NAD+ oxidoreductase (decarboxylating), type 1 isocitrate dehydrogenase, type II homodimeric NAD-IDH, type II NAD+-specific isocitrate dehydrogenase
MetaCyc pathways: TCA cycle II (plants and fungi); TCA cycle III (animals); nitrogen remobilization from senescing leaves
BRENDA pathways: citric acid cycle; methylaspartate cycle
KEGG pathways: Biosynthesis of secondary metabolites; Glutathione metabolism; Microbial metabolism in diverse environments

Protein in Homo sapiens: studied in [Plaut 1963, Kim 1999, Soundar 2003, Soundar 2006, Bzymek 2007, Kang 2009, Dange 2010, Hagras 2016]; IDH3B (O43837) [Hartong 2008]; IDH3A (P50213) [Yamada 2014, Yang 2014]; IDH3A (P50213), IDH3B (O43837), IDH3G (P51553) (subunits alpha, beta and gamma) [Sun 2020a, Sun 2020b, Ma 2017, Liu 2018]; IDH3A (P50213), IDH3B (O43837) (subunits alpha and beta) [Sun 2019]
Reaction and mechanism in Homo sapiens: isocitrate + NAD+ = 2-oxoglutarate + CO2 + NADH + H+ (Arg97, and Arg99 contribute to activity, Arg88 is essential for catalysis) [Soundar 2003]
Natural substrates and products in Homo sapiens: isocitrate + NAD+ -> 2-oxoglutarate + CO2 + NADH + H+ [Plaut 1963, Kim 1999, Hagras 2016, Yamada 2014, Yang 2014, Sun 2020a, Sun 2019, Sun 2020b, Ma 2017, Liu 2018]; threo-Ds-isocitrate + NAD+ -> 2-oxoglutarate + CO2 + NADH [Soundar 2003]; isocitrate + NAD+ -> 2-oxoglutarate + NADH + H+ + CO2 (IDH1 is an enzyme that catalyzes the oxidative decarboxylation of isocitrate into alpha-ketoglutarate utilizing either NAD+ or NADP+ as cosubstrates) [Kang 2009]; isocitrate + NAD+ -> 2-oxoglutarate + NADH + H+ + CO2 [Dange 2010]
Substrates and products in Homo sapiens: D-isocitrate + NAD+ -> 2-oxoglutarate + CO2 + NADH [Soundar 2006]; isocitrate + NAD+ -> 2-oxoglutarate + CO2 + NADH + H+ [Soundar 2006, Bzymek 2007]; DL-isocitrate + NAD+ -> 2-oxoglutarate + CO2 + NADH [Hartong 2008]; isocitrate + NAD+ -> 2-oxoglutarate + NADH + H+ + CO2 [Kang 2009]; isocitrate + NAD+ -> 2-oxoglutarate + NADH + H+ + CO2 (residue Y137 of subunit beta is involved in NAD+ binding and allosteric activation by ADP, residue Y126 of subunit alpha is required for catalytic activity and likely acts as a general acid in the reaction, gammaY135 is also required for catalytic activity and may be involved in proper folding of the enzyme. The corresponding tyrosines in the three dissimilar subunits of NAD-IDH thus have distinctive functions) [Dange 2010]
Cofactors in Homo sapiens: NAD+ [Plaut 1963, Kim 1999, Soundar 2006, Hartong 2008, Dange 2010, Hagras 2016, Yang 2014, Sun 2020a, Sun 2019, Sun 2020b, Ma 2017, Liu 2018]; NAD+ (specific for) [Soundar 2003, Yamada 2014]; NADH [Soundar 2006]
Metals and ions in Homo sapiens: Mn2+ [Soundar 2003]; Co2+ (essential divalent metal ion) [Soundar 2006]; Mg2+ (essential divalent metal ion) [Soundar 2006]; Mn2+ (essential divalent metal ion) [Soundar 2006]; Mn2+ (alpha subunit Asp230 and gamma-subunit Asp215 may interact directly with the Mn2+. KM-value: 0.22 mM for wild-type enzyme, 0.32 mM for alpha-subunit mutant enzyme D206N, 7.13 mM for alpha-subunit mutant enzyme D230C, 0.46 mM for alpha-subunit mutant enzyme D234C, 0.1 mM for beta-subunit mutant enzyme D217N, 21.1 mM for gamma-subunit mutant enzyme D215N) [Soundar 2006]; Mn2+ (required. KM-value: 0.067 mM for wild-type enzyme, 1.09 mM for the alpha-subunit mutant D181N, 0.14 mM for the beta-subunit mutant D192N. 4.8 mM for the gamma-subunit mutant D190N) [Bzymek 2007]; Mn2+ (activates, Km values for wild-type and betaY137 mutants are 0.11-0.18 mM) [Dange 2010]; Mn2+ (2 mM used in assay conditions) [Sun 2020a, Sun 2019, Sun 2020b, Liu 2018]; Mg2+ (activates) [Sun 2019, Sun 2020b, Ma 2017]
Activators (+) in Homo sapiens: ADP (allosteric regulation, determination of mol ADP bound to an enzyme tetramer of wild-type and mutant enzymes at different starting concentrations, overview) [Soundar 2003]; ADP (activates. Michaelis-Menten constant for DL-isocitrate is lowered 3.5-fold in the wild-type IDH. The substitution of asparagine for aspartate in alpha-mutant enzyme D181N, beta-subunit mutant enzyme D192N, and gamma-subunit mutant enzyme D190N abolishes this allosteric effect of ADP on Km) [Bzymek 2007]; ADP (allosteric activation by ADP involving residue betaY126. In the presence of 1 mM ADP, the Km,isocitrate is reduced almost equally in the wild-type, 3.6fold, and the alphaY126E mutant, 4.3fold) [Dange 2010]; ADP [Sun 2020a, Sun 2019, Liu 2018]; citrate [Sun 2020a, Sun 2019, Sun 2020b, Liu 2018]; ATP (the enzyme can be activated by low concentrations of ATP. At high concentrations ATP is competitive with NAD+ for binding to the catalytic site) [Sun 2020b]; ADP (the alpha2betagamma heterotetramer and alphagamma heterodimer can be allosterically activated by ADP) [Ma 2017]; citrate (the alpha2betagamma heterotetramer and alphagamma heterodimer can be allosterically activated by citrate) [Ma 2017]
Inhibitors (-) in Homo sapiens: tributyltin (TBT, active in NT2/D1 carcinoma cells, overview. At nanomoler concentrations, tributyltin actions are mediated by genomic pathways via peroxisome proliferator-activated receptor gamma/retinoid X receptor, PPAR/RXR. Binding and in silico docking simulation analysis, overview) [Yamada 2014]; NADH (NADH can compete with NAD+ to bind to the active site and inhibits the activity of the alphabeta heterodimer) [Sun 2019]; NADH [Sun 2020b]; NADH (NADH at the active site occupies the binding site for NAD+ and prevents the binding of the cofactor. NADH at the allosteric site occupies the binding sites for ADP and citrate and blocks the binding of the activators. NADH inhibits the activities of the alphagamma, alphabeta and alpha2betagamma enzyme forms) [Liu 2018]
IC50 in Homo sapiens: 0.0785 mM for NADH (alpha2betagamma heterotetramer, at pH 7.4 and 25°C) [Liu 2018]; 0.0827 mM for NADH (alphagamma heterodimer, at pH 7.4 and 25°C) [Liu 2018]; 0.0949 mM for NADH (alphabeta heterodimer, at pH 7.4 and 25°C) [Liu 2018]
KM in Homo sapiens: 0.004 mM for NAD+ (purified recombinant mutant gamma-R97Q, pH 7.2, 25°C) [Soundar 2003]; 0.014 mM for NAD+ (purified recombinant mutant beta-R99Q, pH 7.2, 25°C) [Soundar 2003]; 0.073 mM for NAD+ (purified recombinant wild-type enzyme, pH 7.2, 25°C) [Soundar 2003]; 0.22 mM for Mn2+ (purified recombinant wild-type enzyme and mutant beta-R99Q, pH 7.2, 25°C) [Soundar 2003]; 0.32 mM for isocitrate (purified recombinant wild-type enzyme, pH 7.2, 25°C, in presence of 1 mM ADP) [Soundar 2003]; 0.39 mM for Mn2+ (purified recombinant mutant gamma-R97Q, pH 7.2, 25°C) [Soundar 2003]; 0.77 mM for isocitrate (purified recombinant mutant beta-R99Q, pH 7.2, 25°C, in presence of 1 mM ADP) [Soundar 2003]; 0.9 mM for isocitrate (purified recombinant mutant beta-R99Q, pH 7.2, 25°C) [Soundar 2003]; 1.8 mM for isocitrate (purified recombinant mutant gamma-R97Q, pH 7.2, 25°C, in presence of 1 mM ADP) [Soundar 2003]; 2 mM for isocitrate (purified recombinant mutant gamma-R97Q, pH 7.2, 25°C) [Soundar 2003]; 2.2 mM for isocitrate (purified recombinant wild-type enzyme, pH 7.2, 25°C) [Soundar 2003]; 0.04 mM for NAD+ (25°C, pH 7.2, alpha-subunit mutant enzyme D234C) [Soundar 2006]; 0.07 mM for NAD+ (25°C, pH 7.2, wild-type enzyme) [Soundar 2006]; 0.14 mM for NAD+ (25°C, pH 7.2, alpha-subunit mutant enzyme D206N) [Soundar 2006]; 0.19 mM for NAD+ (25°C, pH 7.2, gamma-subunit mutant enzyme D215N) [Soundar 2006]; 0.68 mM for NAD+ (25°C, pH 7.2, beta-subunit mutant enzyme D217N) [Soundar 2006]; 1.1 mM for NAD+ (25°C, pH 7.2, alpha-subunit mutant enzyme D230C) [Soundar 2006]; 2.2 mM for isocitrate (wild type enzyme in 20 mM isocitrate and 1mM MnSO4) [Soundar 2006]; 2.2 mM for isocitrate (25°C, pH 7.2, wild-type enzyme) [Soundar 2006]; 3.4 mM for isocitrate (D234C, alpha-subunit mutant, in 20 mM isocitrate and 1mM MnSO4) [Soundar 2006]; 3.4 mM for isocitrate (25°C, pH 7.2, alpha-subunit mutant enzyme D234C) [Soundar 2006]; 3.5 mM for isocitrate (D206N, alpha-subunit mutant, in 20 mM isocitrate and 1mM MnSO4) [Soundar 2006]; 3.5 mM for isocitrate (25°C, pH 7.2, alpha-subunit mutant enzyme D206N) [Soundar 2006]; 5.1 mM for isocitrate (D217N, beta-subunit mutant, in 20 mM isocitrate and 1mM MnSO4) [Soundar 2006]; 5.1 mM for isocitrate (25°C, pH 7.2, beta-subunit mutant enzyme D217N) [Soundar 2006]; 20 mM for isocitrate (D230C, alpha-subunit mutant, in 20 mM isocitrate and 1mM MnSO4) [Soundar 2006]; 20 mM for isocitrate (25°C, pH 7.2, alpha-subunit mutant enzyme D230C) [Soundar 2006]
KM in Homo sapiens: 41 mM for isocitrate (D215N, gamma-subunit mutant, in 20 mM isocitrate and 1mM MnSO4) [Soundar 2006]; 41 mM for isocitrate (25°C, pH 7.2, gamma-subunit mutant enzyme D215N) [Soundar 2006]; 0.08 mM for NAD+ (pH 7.2, wild-type enzyme) [Bzymek 2007]; 0.71 mM for NAD+ (pH 7.2, beta-subunit mutant enzyme D192N) [Bzymek 2007]; 1.2 mM for NAD+ (pH 7.2, alpha-subunit mutant enzyme D181N) [Bzymek 2007]; 1.5 mM for NAD+ (pH 7.2, gamma-subunit mutant enzyme D190N) [Bzymek 2007]; 2.4 mM for isocitrate (pH 7.2, wild-type enzyme) [Bzymek 2007]; 2.9 mM for isocitrate (pH 7.2, beta-subunit mutant enzyme D192N) [Bzymek 2007]; 9.1 mM for isocitrate (pH 7.2, alpha-subunit mutant enzyme D181N) [Bzymek 2007]; 13 mM for isocitrate (pH 7.2, gamma-subunit mutant enzyme D190N) [Bzymek 2007]; 0.06 mM for NAD+ (pH 7.2, 25°C, recombinant wild-type enzyme) [Dange 2010]; 0.09 mM for NAD+ (pH 7.2, 25°C, recombinant mutant betaY137E) [Dange 2010]; 0.09 mM for isocitrate (pH 7.2, 25°C, recombinant mutant betaY137E, in presence of 1 mM ADP) [Dange 2010]; 0.12 mM for NAD+ (pH 7.2, 25°C, recombinant mutant betaY137F) [Dange 2010]; 0.28 mM for isocitrate (pH 7.2, 25°C, recombinant mutant betaY137F, in presence of 1 mM ADP) [Dange 2010]; 0.5 mM for isocitrate (pH 7.2, 25°C, recombinant wild-type enzyme, in presence of 1 mM ADP) [Dange 2010]; 0.63 mM for NAD+ (pH 7.2, 25°C, recombinant mutant betaY137S) [Dange 2010]; 0.92 mM for isocitrate (pH 7.2, 25°C, recombinant mutant betaY137S, in presence of 1 mM ADP) [Dange 2010]; 1.2 mM for isocitrate (pH 7.2, 25°C, recombinant mutant betaY137S) [Dange 2010]; 1.8 mM for isocitrate (pH 7.2, 25°C, recombinant mutant betaY137F) [Dange 2010]; 2 mM for isocitrate (pH 7.2, 25°C, recombinant wild-type enzyme) [Dange 2010]; 3.4 mM for isocitrate (pH 7.2, 25°C, recombinant mutant betaY137E) [Dange 2010]
kcat in Homo sapiens: 0.27 s-1 for D-isocitrate (D234C, alpha-subunit mutant, in 20 mM isocitrate and 1 mM MnSO4) [Soundar 2006]; 0.27 s-1 for NAD+ (25°C, pH 7.2, alpha-subunit mutant enzyme D234C) [Soundar 2006]; 0.27 s-1 for isocitrate (25°C, pH 7.2, alpha-subunit mutant enzyme D234C) [Soundar 2006]; 2.49 s-1 for D-isocitrate (D230C, alpha-subunit mutant, in 20 mM isocitrate and 1 mM MnSO4) [Soundar 2006]; 2.49 s-1 for NAD+ (25°C, pH 7.2, alpha-subunit mutant enzyme D230C) [Soundar 2006]; 2.49 s-1 for isocitrate (25°C, pH 7.2, alpha-subunit mutant enzyme D230C) [Soundar 2006]; 11.8 s-1 for D-isocitrate (D215N, gamma-subunit mutant, in 20 mM isocitrate and 1 mM MnSO4) [Soundar 2006]; 11.8 s-1 for NAD+ (25°C, pH 7.2, gamma-subunit mutant enzyme D215N) [Soundar 2006]; 11.8 s-1 for isocitrate (25°C, pH 7.2, gamma-subunit mutant enzyme D215N) [Soundar 2006]; 19.6 s-1 for D-isocitrate (D217N, beta-subunit mutant, in 20 mM isocitrate and 1 mM MnSO4) [Soundar 2006]; 19.6 s-1 for NAD+ (25°C, pH 7.2, beta-subunit mutant enzyme D217N) [Soundar 2006]; 19.6 s-1 for isocitrate (25°C, pH 7.2, beta-subunit mutant enzyme D217N) [Soundar 2006]; 30 s-1 for D-isocitrate (wild type enzyme in 20 mM isocitrate and 1 mM MnSO4) [Soundar 2006]; 30 s-1 for NAD+ (25°C, pH 7.2, wild-type enzyme) [Soundar 2006]; 30 s-1 for isocitrate (25°C, pH 7.2, wild-type enzyme) [Soundar 2006]; 36.8 s-1 for D-isocitrate (D206N, alpha-subunit mutant, in 20 mM isocitrate and 1 mM MnSO4) [Soundar 2006]; 36.8 s-1 for NAD+ (25°C, pH 7.2, alpha-subunit mutant enzyme D206N) [Soundar 2006]; 36.8 s-1 for isocitrate (25°C, pH 7.2, alpha-subunit mutant enzyme D206N) [Soundar 2006]
Specific activity in Homo sapiens: 2.2 µmol/min/mg (purified recombinant mutant gamma-R97Q) [Soundar 2003]; 13.5 µmol/min/mg (purified recombinant mutant beta-R99Q) [Soundar 2003]; 21.7 µmol/min/mg (purified recombinant wild-type enzyme) [Soundar 2003]; 0.2 µmol/min/mg (D234C, alpha-subunit mutant, in 20 mM D-isocitrate and 1 mM MnSO4) [Soundar 2006]; 1.4 µmol/min/mg (D230C, alpha-subunit mutant, in 20 mM D-isocitrate and 1 mM MnSO4) [Soundar 2006]; 3.7 µmol/min/mg (D215N, gamma-subunit mutant, in 20 mM D-isocitrate and 1 mM MnSO4) [Soundar 2006]; 7.3 µmol/min/mg (D217N, beta-subunit mutant, in 20 mM D-isocitrate and 1 mM MnSO4) [Soundar 2006]; 22 µmol/min/mg (wild type enzyme, in 20 mM D-isocitrate and 1 mM MnSO4) [Soundar 2006]; 29 µmol/min/mg (D206N, alpha-subunit mutant, in 20 mM D-isocitrate and 1 mM MnSO4) [Soundar 2006]
Function in Homo sapiens: malfunction (IDH activity is increased in patients with prolonged cell phone daily use over 4 h/day. Its level correlates negatively with either the motility ratio percentages or the progressive motility percentages in the study groups. NAD+-IDH in human seminal plasma can be one of seminal plasma biomarkers reflecting the mitochondrial function of spermatozoa. Alteration of its level reflect the defective motility of sperms among some cases of cellular phone users) [Hagras 2016]; metabolism (NAD-IDH is a key enzyme in the tricarboxylic acid cycle) [Hagras 2016, Yamada 2014]; homology modeling and docking studies of the human NAD-IDHalpha, overview [Yamada 2014]; malfunction (overexpression of IDH3alpha increases the phosphorylation level of Akt (protein kinase B) and neutralizes the cellular toxicity induced by aflatoxin B1 (AFB1) or H2O2 and apoptosis induced by AFB1, while the reduced expression of IDH3alpha by siRNA decreases the phosphorylation, indicating that IDH3alpha plays important roles in the oxidative stress-induced PI3K/Akt pathway. AFB1 treatment can increase the expression of IDH3alpha, and the activated PI3K/Aktpathway by IDH3alpha eventually neutralizes the apoptosis induced by AFB1) [Yang 2014]; physiological function (IDH3alpha increases the phosphorylation level and activation of Akt (protein kinase B)) [Yang 2014]
Expression in Homo sapiens: up-regulated (aflatoxin B1, AFB1, upregulates the enzyme in vivo and in vitro, in cells and in the process of AFB1-induced liver lesion) [Yang 2014]
Localisation in Homo sapiens: mitochondrion [Plaut 1963, Dange 2010, Hagras 2016, Yamada 2014, Yang 2014, Sun 2020a, Sun 2020b]
Source tissue in Homo sapiens: heart [Plaut 1963, Kim 1999, Yang 2014]; muscle [Plaut 1963]; placenta [Plaut 1963]; muscle (skeletal muscle) [Kim 1999]; lymphoblast [Hartong 2008]; B-cell acute lymphoblastic leukemia cell [Kang 2009]; breast carcinoma cell [Kang 2009]; colonic carcinoma cell [Kang 2009]; esophageal cancer cell [Kang 2009]; glioblastoma cell [Kang 2009]; glioma cell [Kang 2009]; hepatoma cell [Kang 2009]; kidney carcinoma cell [Kang 2009]; leukemia cell (acute) [Kang 2009]; lung carcinoma cell [Kang 2009]; meningioma cell (malignant) [Kang 2009]; mesothelioma cell [Kang 2009]; myeloma cell (multiple) [Kang 2009]; ovary carcinoma cell [Kang 2009]; prostate adenocarcinoma cell [Kang 2009]; prostate carcinoma cell [Kang 2009]; skin carcinoma cell [Kang 2009]; stomach carcinoma cell [Kang 2009]; urinary bladder carcinoma cell [Kang 2009]; uterine cervix carcinoma cell [Kang 2009]; spermatozoon [Hagras 2016]; carcinoma cell [Yamada 2014]; NT2/D1 cell [Yamada 2014]; AGS cell [Yang 2014]; BEL-7404 cell [Yang 2014]; brain [Yang 2014]; Chang liver cell [Yang 2014]; HEK-293 cell [Yang 2014]; Hep-G2 cell [Yang 2014]; kidney [Yang 2014]; liver [Yang 2014]; lung [Yang 2014]; ubiquitous tissue specific expression of isocitrate dehydrogenase 3alpha subunit [Yang 2014]; skeletal muscle [Yang 2014]; small intestine [Yang 2014]; spleen [Yang 2014]
Variants in Homo sapiens: R88Q (site-directed mutagenesis, residue of the alpha-subunit, inactive mutant) [Soundar 2003]; R97Q (site-directed mutagenesis, residue of the additional mutant gamma-subunit, highly reduced activity compared to the wild-type enzyme) [Soundar 2003]; R99Q (site-directed mutagenesis, residue of the beta-subunit, reduced activity compared to the wild-type enzyme) [Soundar 2003]; D206N (alpha-subunit mutant) [Soundar 2006]; D206N (specific activity of the alpha-subunit mutant enzyme is 1.3fold higher than specific activity of wild-type enzyme) [Soundar 2006]; D215N (gamma-subunit mutant) [Soundar 2006]; D215N (specific activity of the gamma-subunit mutant enzyme is 17% of specific activity of wild-type enzyme. 100fold increase in KM-value for Mn2+. Km-value for isocitrate is elevated) [Soundar 2006]; D217N (beta-subunit mutant) [Soundar 2006]; D217N (specific activity of the beta-subunit mutant enzyme is 33% of specific activity of wild-type enzyme. 16fold increase in KM-vlaue for NAD+) [Soundar 2006]; D230C (alpha-subunit mutant) [Soundar 2006]; D230C (specific activity of the alpha-subunit mutant enzyme is 6% of specific activity of wild-type enzyme. 32fold increase in KM-value for Mn2+. Km-value for isocitrate is elevated. 16fold increase in KM-vlaue for NAD+) [Soundar 2006]; D230N (alpha-subunit mutant) [Soundar 2006]; D230N (mutation in alpha-subunit results in complete loss of activity) [Soundar 2006]; D234C (alpha-subunit mutant) [Soundar 2006]; D234C (specific activity of the alpha-subunit mutant enzyme is 1% of specific activity of wild-type enzyme) [Soundar 2006]; D234N (alpha-subunit mutant) [Soundar 2006]; D234N (mutation in alpha-subunit results in complete loss of activity) [Soundar 2006]; D181N (mutation in the alpha-subunit exhibits a 2000fold decrease in Vmax, with increases of 15fold in the Kms for Mn2+ and NAD+ and a much smaller change in the Km for isocitrate. Mutant enzyme fails to respond to ADP by lowering the Km for isocitrate, although it binds to ADP) [Bzymek 2007]; D190N (mutation in the gamma-subunit results in 4-5fold decrease in Vmax as compared to wild-type enzyme. The Km-values for NAD+ and for Mn2+ of the mutant enzyme are 19 and 72 times, respectively, that of the wild-type enzyme with a much smaller effect on the Km for isocitrate. Mutant enzyme fails to respond to ADP by lowering the Km for isocitrate, although it binds to ADP) [Bzymek 2007]; D192N (mutation in the beta-subunit results in 4-5fold decrease in Vmax as compared to wild-type enzyme. The Km-value for NAD+ of the mutant enzyme is 9times that of the normal enzyme with little or no effect on the affinity for Mn2+ or isocitrate. Mutant enzyme fails to respond to ADP by lowering the Km for isocitrate, although it binds to ADP) [Bzymek 2007]
Variants in Homo sapiens: L98P (the mutation is associated with retinitis pigmentosa) [Hartong 2008]; mutational analysis of IDH1 codon 132 in 1185 cancer samples, overview [Kang 2009]; R132C (naturally occuring IDH1 mutation) [Kang 2009]; R132G (naturally occuring IDH1 mutation) [Kang 2009]; R132H (naturally occuring IDH1 mutation) [Kang 2009]; R132L (naturally occuring IDH1 mutation) [Kang 2009]; R132S (naturally occuring IDH1 mutation) [Kang 2009]; R132V (naturally occuring IDH1 mutation) [Kang 2009]; alphaY126E (site-directed mutagenesis of subunit alpha, almost inactive mutant, shows low activity at pH 6.1 instead of pH 7.2, Km,Mn2+ is 30fold higher in the alphaY126E mutant as compared with the wild-type. Km,NAD+ for the alphaY126E mutant is 29fold higher than that of the wild-type. The Vmax of the wild-type at pH 6.1 is 0.0144 mmol/min/mg, whereas that for the alphaY126E mutant is only 0.00103 mmol/min/mg, suggesting a critical role for the residue in enzyme activity) [Dange 2010]; alphaY126F (site-directed mutagenesis of subunit alpha, inactive mutant) [Dange 2010]; alphaY126S (site-directed mutagenesis of subunit alpha, inactive mutant) [Dange 2010]; betaY137E (site-directed mutagenesis of subunit beta, the mutant shows reduced activity compared to the wild-type enzyme) [Dange 2010]; betaY137F (site-directed mutagenesis of subunit beta, the mutant shows reduced activity compared to the wild-type enzyme) [Dange 2010]; betaY137S (site-directed mutagenesis of subunit beta, the mutant shows reduced activity compared to the wild-type enzyme) [Dange 2010]; gammaY135F (site-directed mutagenesis of subunit gamma, inactive mutant) [Dange 2010]; NAD-IDHalpha knockdown by shRNA [Yamada 2014]; enzyme overexpression, or enzyme downregulation by siRNA [Yang 2014]
Subunits in Homo sapiens: tetramer [Kim 1999]; enzyme subunit ratio of recombinant wild-type and mutant enzymes, overview [Soundar 2003]; heterotetramer (2 * 37000, 1 * 39000, 1 * 39000) [Soundar 2006]; the ratios of the alpha-, beta-, and gamma-subunits of the wild-type and three mutant enzymes all approximate 2:1:1 [Bzymek 2007]; heterotetramer (determination of secondary structure by circular dichroism, subunit molar ratio of wild-type and mutant NAD-IDHs, overview) [Dange 2010]; heterotetramer ((alpha)2betagamma) [Hagras 2016]; heterooctamer [Sun 2020a]; heterotetramer [Sun 2019, Liu 2018]; heterotetramer (1 * 39000 + 1 * 39000 + 2 * 37000, SDS-PAGE) [Sun 2020b]
Molecular weight in Homo sapiens: 315000 Da (about, recombinant wild-type and mutant enzymes, gel filtration) [Soundar 2003]; 37000 Da (2 * 37000, 1 * 39000, 1 * 39000) [Soundar 2006]; 39000 Da (2 * 37000, 1 * 39000, 1 * 39000) [Soundar 2006]; 238000 Da (gel filtration) [Bzymek 2007]
pH optimum in Homo sapiens: 7.2 (assay at) [Soundar 2003, Dange 2010]
Temperature optimum in Homo sapiens: 25 °C (assay at) [Soundar 2003, Dange 2010]; 37 °C (assay at) [Hagras 2016]
Crystal structure in Homo sapiens: isoform IDH3 containing a beta mutant in apo form, hanging drop vapor diffusion method, using 0.05M NH4Cl, 0.05 Bis-Tris (pH 6.5), and 30% (w/v) pentaerythritol ethoxylate [Sun 2020a]; alphabeta heterodimer with the alpha subunit in apo form and in Ca2_-bound, NAD-bound, and NADH-bound forms, hanging drop vapor diffusion method, using either containing 8% (v/v) tacsimate (pH 6.0) and 20% (w/v) PEG 3350 or 0.2 M calcium acetate (pH 7.5) and 20% (w/v) PEG 3350 [Sun 2019]; alphagamma heterodimer with the active site bound with either Mg2+ alone or Mg2+ and ATP, and the allosteric site bound with Mg2+, citrate and ATP, hanging drop vapor diffusion method, using 0.2 M sodium citrate, pH 8.0, and 20% (w/v) PEG3350 or 0.2 M sodium citrate, pH 5.5, and 24% (v/v) PEG400 [Sun 2020b]; alphagamma heterodimer bound with an Mg2+ and an NADH at the active site and an NADH at the allosteric site, hanging drop vapor diffusion method, using 0.1 M HEPES (pH 7.5), 50 mM MgCl2, and 30% (w/v) PEGMME 550 [Liu 2018]
Cloning in Homo sapiens: expression in Escherichia coli [Kim 1999]; overexpression of the wild-type and a mutant enzyme, the latter containing the wild-type 2 subunits alpha and beta plus an additional third one, gamma, overexpression of the 3-subunit mutant and the same mutant with point mutations of Arg-residues in Escherichia coli [Soundar 2003]; expressed in Escherichia coli [Soundar 2006]; genotyping in diverse cancer cell lines, overview [Kang 2009]; expression of wild-type and mutant NAD-IDHs in Escherichia coli [Dange 2010]; gene IDH3A, real-time PCR expression analysis [Yamada 2014]; IDH3alpha, DNA and amino acid sequence analysis and comparison [Yang 2014]; expressed in Escherichia coli BL21(DE3) Codon-Plus cells [Sun 2020a, Sun 2019, Liu 2018]; expressed in Escherichia coli BL21(DE3) CodonPlus cells [Sun 2020b]
Purification in Homo sapiens: recombinant wild-type and mutant enzymes from Escherichia coli [Soundar 2003]; ammonium sulfate fractionation and gel filtration [Soundar 2006]; recombinant wild-type and mutant NAD-IDHs from Escherichia coli by ammonium sulfate fractionation, anion exchange chromatography, ultrafiltration, and gel filtration [Dange 2010]; Ni-NTA column chromatography and Superdex 200 gel filtration [Sun 2020a, Sun 2019, Sun 2020b, Liu 2018]
Application in Homo sapiens: diagnostics (enzyme NAD+-dependent isocitrate dehydrogenase cann act as a mitochondrial marker in asthenozoospermia) [Hagras 2016]
Names used in Homo sapiens: NAD-dependent isocitrate dehydrogenase [Soundar 2003, Soundar 2006, Yamada 2014, Sun 2020a, Sun 2019, Sun 2020b, Ma 2017, Liu 2018]; threo-DS-isocitrate:NAD+ oxidoreductase (decarboxylating) [Soundar 2003]; IDH [Soundar 2006]; NAD-IDH [Soundar 2006, Hartong 2008, Dange 2010, Yamada 2014, Sun 2019, Sun 2020b, Ma 2017, Liu 2018]; NAD-specific isocitrate dehydrogenase [Bzymek 2007, Hartong 2008]; IDH1 [Kang 2009]; isocitrate dehydrogenase [Dange 2010]; NAD+-dependent isocitrate dehydrogenase [Hagras 2016]; NAD+-IDH [Hagras 2016]; hNAD-IDHalpha [Yamada 2014]; IDH3A [Yamada 2014]; IDH3alpha [Yamada 2014, Yang 2014]; isocitrate dehydrogenase 3alpha subunit [Yang 2014]; NAD+-dependent isocitrate dehydrogenase 3 [Yang 2014]; IDH3 [Sun 2020a, Sun 2020b]

References:
[Plaut 1963] Plaut, G.W.E. Isocitrate dehydrogenase (1963), The Enzymes, 2nd Ed. (Boyer, P. D. , Lardy, H. , Myrbäck, K. , eds. ), 7, 105-126.
[Kim 1999] Kim, Y.O.; Koh, H.J.; Kim, S.H.; Jo, S.H.; Huh, J.W.; Jeong, K.S.; Lee, I.J.; Song, B.J.; Huh, T.L. Identification and functional characterization of a novel tissue-specific NAD+-dependent isocitrate dehydrogenase beta subunit isoform (1999), J. Biol. Chem., 274, 36866-36875.
[Soundar 2003] Soundar, S.; Park, J.H.; Huh, T.L.; Colman, R.F. Evaluation by mutagenesis of the importance of 3 arginines in alpha, beta, and gamma subunits of human NAD-dependent isocitrate dehydrogenase (2003), J. Biol. Chem., 278, 52146-52153.
[Soundar 2006] Soundar, S.; Ohagan, M.; Fomulu, K.S.; Colman, R.F. Identification of Mn2+-binding aspartates from alpha, beta, and gamma subunits of human NAD-dependent isocitrate dehydrogenase (2006), J. Biol. Chem., 281, 21073-21081.
[Bzymek 2007] Bzymek, K.P.; Colman, R.F. Role of alpha-Asp181, beta-Asp192, and gamma-Asp190 in the distinctive subunits of human NAD-specific isocitrate dehydrogenase (2007), Biochemistry, 46, 5391-5397.
[Hartong 2008] Hartong, D.T.; Dange, M.; McGee, T.L.; Berson, E.L.; Dryja, T.P.; Colman, R.F. Novel insights into the contributions of isocitrate dehydrogenases to the Krebs cycle from patients with retinitis pigmentosa (2008), Nat. Genet., 40, 1230-1234.
[Kang 2009] Kang, M.R.; Kim, M.S.; Oh, J.E.; Kim, Y.R.; Song, S.Y.; Seo, S.I.; Lee, J.Y.; Yoo, N.J.; Lee, S.H. Mutational analysis of IDH1 codon 132 in glioblastomas and other common cancers (2009), Int. J. Cancer, 125, 353-355.
[Dange 2010] Dange, M.; Colman, R.F. Each conserved active site tyr in the three subunits of human isocitrate dehydrogenase has a different function (2010), J. Biol. Chem., 285, 20520-20525.
[Hagras 2016] Hagras, A.; Toraih, E.; Fawzy, M. Mobile phones electromagnetic radiation and NAD (2016), Biochim. Open, 3, 19-25.
[Yamada 2014] Yamada, S.; Kotake, Y.; Demizu, Y.; Kurihara, M.; Sekino, Y.; Kanda, Y. NAD-dependent isocitrate dehydrogenase as a novel target of tributyltin in human embryonic carcinoma cells (2014), Sci. Rep., 4, 5952.
[Yang 2014] Yang, C.; Fan, J.; Zhuang, Z.; Fang, Y.; Zhang, Y.; Wang, S. The role of NAD+-dependent isocitrate dehydrogenase 3 subunit alpha in AFB1 induced liver lesion (2014), Toxicol. Lett., 224, 371-379.
[Sun 2020a] Sun, P.; Liu, Y.; Ma, T.; Ding, J. Structure and allosteric regulation of human NAD-dependent isocitrate dehydrogenase (2020), Cell Discov., 6, 94 .
[Sun 2019] Sun, P.; Ma, T.; Zhang, T.; Zhu, H.; Zhang, J.; Liu, Y.; Ding, J. Molecular basis for the function of the alphabeta heterodimer of human NAD-dependent isocitrate dehydrogenase (2019), J. Biol. Chem., 294, 16214-16227 .
[Sun 2020b] Sun, P.; Bai, T.; Ma, T.; Ding, J. Molecular mechanism of the dual regulatory roles of ATP on the alphagamma heterodimer of human NAD-dependent isocitrate dehydrogenase (2020), Sci. Rep., 10, 6225 .
[Ma 2017] Ma, T.; Peng, Y.; Huang, W.; Ding, J. Molecular mechanism of the allosteric regulation of the alphagamma heterodimer of human NAD-dependent isocitrate dehydrogenase (2017), Sci. Rep., 7, 40921 .
[Liu 2018] Liu, Y.; Hu, L.; Ma, T.; Yang, J.; Ding, J. Insights into the inhibitory mechanisms of NADH on the alphagamma heterodimer of human NAD-dependent isocitrate dehydrogenase (2018), Sci. Rep., 8, 3146 .